tRNA pseudouridine synthase 1 (PUS1, YPL212C, UniProt Q12211); also called tRNA pseudouridylate synthase 1, tRNA-uridine isomerase 1

Organism: Saccharomyces cerevisiae S288C
EC: 5.4.99.-
Location: Nucleus
General function: Involved in RNA binding
Specific function: Formation of pseudouridine at positions 27 and 28 in the anticodon stem and loop of transfer RNAs; at positions 34 and 36 of intron-containing precursor tRNA(Ile) and at position 35 in the intron-containing tRNA(Tyr)

Reactions:
Uracil + alpha-D-ribose 5-phosphate <=> water + Pseudouridine 5'-phosphate

Metabolites:
Uracil; alpha-D-ribose 5-phosphate; Pseudouridine 5'-phosphate; water

Gene Ontology:
Function: catalytic activity; binding; isomerase activity; intramolecular transferase activity; nucleic acid binding; pseudouridine synthase activity; RNA binding
Process: metabolic process; macromolecule metabolic process; cellular macromolecule metabolic process; RNA metabolic process; RNA modification; pseudouridine synthesis

References:
PMID 8641292, PMID 9169875, PMID 9671058, PMID 11502169, PMID 9585540, PMID 14562106